# 11beta-Hydroxy-6alpha,11-dimethylpregn-4-ene-3,20-dione
KEGG compound C15115
Also called: 11beta-Hydroxy-6alpha,11-dimethylprogesterone

Properties
* Formula: C23H34O3
* Exact mass: 358.2508
* Mol weight: 358.5143

Cross-references
* PubChem: 17396112
* ChEBI: 79634
* NIKKAJI: J2.793.046H
